Reaction: N-acetyl-D-glucosamine (MNXM1105935) + 1,6-anhydrous-N-Acetylmuramyl-tripeptide (MNXM734073) = N-Acetyl-D-glucosamine(anhydrous)N-Acetylmuramyl-tripeptide (MNXM63489) + H2O (WATER)
Not balanced or not checked.
Compounds:
- N-acetyl-D-glucosamine (MNXM1105935; chebi:506227), C8H15NO6, charge 0, SMILES CC(=O)N[C@H]1C(O)O[C@H](CO)[C@@H](O)[C@@H]1O
- 1,6-anhydrous-N-Acetylmuramyl-tripeptide (MNXM734073; seedM:cpd15400), C26H41N5O14, charge -2, SMILES CC(=O)N[C@H]1CO[C@H](CO)[C@@H](O)[C@@H]1O[C@H](C)C(=O)N[C@@H](C)C(=O)N[C@H](CCC(=O)[O-])C(=O)N[C@@H](CCCC([NH3+])C(=O)[O-])C(=O)[O-]
- N-Acetyl-D-glucosamine(anhydrous)N-Acetylmuramyl-tripeptide (MNXM63489; biggM:anhgm3p), C34H52N6O19, charge -2, SMILES CC(=O)NC1=COC(CO)C(OC2OC(CO)C(O)C(O)C2NC(C)=O)C1OC(C)C(=O)NC(C)C(=O)NC(CCC(=O)[O-])C(=O)NC(CCCC([NH3+])C(=O)[O-])C(=O)[O-]
- H2O (WATER; mnx:WATER), H2O, charge 0, SMILES [H]O[H]

The same reaction in each source database:
- ModelSEED: H2O + 2 H+ + N-Acetyl-D-glucosamine(anhydrous)N-Acetylmuramyl-tripeptide = N-Acetyl-D-glucosamine + 1,6-anhydrous-N-Acetylmuramyl-tripeptide

Names: N-Acetyl-D-glucosamine(anhydrous)N-Acetylmuramyl-tripeptide beta -1,4-N-acetylglucosaminidase; AGM3PH

Source identifiers: ModelSEED rxn08074
MetaNetX MNXR152896
